NFE2/Nrf2 repression to steatosis
Adverse outcome pathway 232, AOP-Wiki

Events in order:
1. Molecular initiating event: NFE2/Nrf2 repression [molecular level]
2. Key event: Inhibition, Intestinal FXR [molecular level]
3. Key event: Hepatic SHP, decreased [cellular level]
4. Key event: Activated, LXR [molecular level]
5. Key event: Reduced, PPARalpha [molecular level]
6. Key event: Reduced, HSD17B4 activity [molecular level]
7. Key event: Reduced, fatty acid beta oxidation [molecular level]
8. Adverse outcome: Increase, Liver steatosis [organ level]

Causal links:
- NFE2/Nrf2 repression leads to Inhibition, Intestinal FXR (adjacent)
- Inhibition, Intestinal FXR leads to Hepatic SHP, decreased (adjacent)
- Hepatic SHP, decreased leads to Activated, LXR (adjacent)
- Activated, LXR leads to Reduced, PPARalpha (adjacent)
- Reduced, PPARalpha leads to Reduced, HSD17B4 activity (adjacent)
- Reduced, HSD17B4 activity leads to Reduced, fatty acid beta oxidation (adjacent)
- Reduced, fatty acid beta oxidation leads to Increase, Liver steatosis (adjacent)

Prototypical stressors: NFE2/Nrf2 repression

Regulatory relevance (Increase, Liver steatosis):
Steatosis is a regulatory endpoint and has been used as an endpoint in many US EPA assessments, including IRIS assessments.